5-methoxycarbonylmethyl-2-thiouridine-tRNA biosynthesis in Drosophila erecta (Fruit fly)

Class: tRNA modification

Member: Cytoplasmic tRNA 2-thiolation protein 1, gene GG10584, UniProt B3N7L9, EC 2.7.7.-
  Location: Cytoplasm
  Function: Plays a central role in 2-thiolation of mcm(5)S(2)U at tRNA wobble positions of tRNA(Lys), tRNA(Glu) and tRNA(Gln). Directly binds tRNAs and probably acts by catalyzing adenylation of tRNAs, an intermediate required for 2-thiolation. It is unclear whether it acts as a sulfurtransferase that transfers sulfur from thiocarboxylated URM1 onto the uridine of tRNAs at wobble position.
  Evidence for the pathway: by sequence model
Member: Cytoplasmic tRNA 2-thiolation protein 2, gene GG21627, UniProt B3NM45
  Location: Cytoplasm
  Function: Plays a central role in 2-thiolation of mcm(5)S(2)U at tRNA wobble positions of tRNA(Lys), tRNA(Glu) and tRNA(Gln). May act by forming a heterodimer with NCS6/CTU1 that ligates sulfur from thiocarboxylated URM1 onto the uridine of tRNAs at wobble position.
  Evidence for the pathway: by sequence model
Member: Ubiquitin-related modifier 1 homolog, gene Urm1, UniProt B3NFA2
  Location: Cytoplasm
  Function: Acts as a sulfur carrier required for 2-thiolation of mcm(5)S(2)U at tRNA wobble positions of cytosolic tRNA(Lys), tRNA(Glu) and tRNA(Gln). Serves as sulfur donor in tRNA 2-thiolation reaction by being thiocarboxylated (-COSH) at its C-terminus by MOCS3. The sulfur is then transferred to tRNA to form 2-thiolation of mcm(5)S(2)U. Also acts as a ubiquitin-like protein (UBL) that is covalently conjugated via an isopeptide bond to lysine residues of target proteins such as Prx2/Jafrac1, Ciao1, Eip71CD and GILT1. The thiocarboxylated form serves as substrate for conjugation and oxidative stress specifically induces the formation of UBL-protein conjugates.
  Evidence for the pathway: by sequence model
